Organism: Homo sapiens

Regulation collected from pathway and interaction resources:
1. ALCAM (CD166 antigen) acts on [this gene product] [Baccin2019, BioGRID, CellPhoneDB, DIP, HINT, HPRD, IntAct, KEGG, Lit-BM-17, Wang, connectomeDB2020; PMID 24496453, 7543097, 26146185, 24945728, 33961781, 9436462, 23602662]
2. CSNK2A1 (Casein kinase II subunit alpha) acts on [this gene product] [PhosphoSite, iPTMnet; PMID 23711376]
3. ETS1 (Protein C-ets-1) induces transcription of [this gene product] [ExTRI, NTNU.Curated, PAZAR, TRRUST, DoRothEA confidence A; PMID 19446338]
4. FOXP3 (Forkhead box protein P3) regulates transcription of [this gene product] [HTRIdb; PMID 20554955]
5. PRDM14 (PR domain zinc finger protein 14) regulates transcription of [this gene product] [PAZAR, ReMap, DoRothEA confidence B; PMID 20953172]
6. RUNX1 (Runt-related transcription factor 1) induces transcription of [this gene product] [ExTRI, TRRUST, DoRothEA confidence D; PMID 19446338]
7. RUNX3 (Runt-related transcription factor 3) induces transcription of [this gene product] [ARACNe-GTEx, GEREDB, TRRUST, DoRothEA confidence D; PMID 19446338]
8. Phosphorylation at Ser480 by CSNK2A1 [PhosphoSite]
9. Phosphorylation at Ser482 by CSNK2A1 [PhosphoSite]
10. Phosphorylation at Ser484 by CSNK2A1 [PhosphoSite]
11. Binding partners, no direction known: [this gene product] [DIP, IntAct; PMID 26146185]; SDCBP [HPRD, SPIKE; PMID 16034076]

Intercellular roles and location: adhesion, cell adhesion, cell surface, cell surface ligand, ecm, ligand, plasma membrane, plasma membrane transmembrane, receptor, secreted, transmembrane, transmembrane predicted

Target: CD6
Identifier: P30203
Protein name: T-cell differentiation antigen CD6